2-amino-4-hydroxy-6-hydroxymethyldihydropteridine diphosphokinase
EC 2.7.6.3
Class: Transferases > Transferring phosphorus-containing groups > Diphosphotransferases
Systematic name: ATP:6-hydroxymethyl-7,8-dihydropterin 6'-diphosphotransferase
Also called: 2-amino-4-hydroxy-6-hydroxymethyldihydropteridine pyrophosphokinase; H2-pteridine-CH2OH pyrophosphokinase; 7,8-dihydroxymethylpterin-pyrophosphokinase; HPPK; 7,8-dihydro-6-hydroxymethylpterin pyrophosphokinase; hydroxymethyldihydropteridine pyrophosphokinase; ATP:2-amino-4-hydroxy-6-hydroxymethyl-7,8-dihydropteridine 6'-diphosphotransferase

## Reaction
* ATP + 6-hydroxymethyl-7,8-dihydropterin = AMP + 6-hydroxymethyl-7,8-dihydropterin diphosphate

## Reactions in KEGG
* ATP + 6-(Hydroxymethyl)-7,8-dihydropterin <=> AMP + 6-Hydroxymethyl-7,8-dihydropterin diphosphate (R03503)

## Substrates
* ATP; 6-hydroxymethyl-7,8-dihydropterin

## Products
* AMP; 6-hydroxymethyl-7,8-dihydropterin diphosphate

## Pathways
* Folate biosynthesis (map00790)
* Metabolic pathways (map01100)

## Comment
* Binds 2 Mg2+ ions that are essential for activity [4]. The enzyme participates in the biosynthetic pathways for folate (in bacteria, plants, fungi, and some archaeal species, including the haloarchaea) and methanopterin (in some archaeal species such as the Archaeoglobi and Methanobacteria). The enzyme exists in varying types of multifunctional proteins in different organisms. The enzyme from the bacterium Streptococcus pneumoniae also harbours the activity of EC 4.1.2.25, dihydroneopterin aldolase [4], the enzyme from the plant Arabidopsis thaliana harbours the activity of EC 2.5.1.15, dihydropteroate synthase [7], while the enzyme from yeast Saccharomyces cerevisiae is trifunctional with both of the two above mentioned activities [6].

## Orthologs
* dihydroneopterin aldolase / 2-amino-4-hydroxy-6-hydroxymethyldihydropteridine diphosphokinase / dihydropteroate synthase (FOL1, K13939): budding yeast FOL1
* 2-amino-4-hydroxy-6-hydroxymethyldihydropteridine diphosphokinase (mptE, K07142)
* dihydroneopterin aldolase / 2-amino-4-hydroxy-6-hydroxymethyldihydropteridine diphosphokinase (sulD, K13940)
* 2-amino-4-hydroxy-6-hydroxymethyldihydropteridine diphosphokinase (folK, K00950): E. coli folK
* 2-amino-4-hydroxy-6-hydroxymethyldihydropteridine diphosphokinase / dihydropteroate synthase (folKP, K13941): Arabidopsis AT1G69190, AT4G30000

## History
* EC 2.7.6.3 created 1972, modified 2015

## References
* Shiota T et al. The enzymatic synthesis of hydroxymethyldihydropteridine pyrophosphate and dihydrofolate. Biochemistry 8:5022-8 (1969) PMID:4312465
* Richey DP and Brown GM. The biosynthesis of folic acid. IX. Purification and properties of the enzymes required for the formation of dihydropteroic acid. J Biol Chem 244:1582-92 (1969) PMID:4304228
* Richey DP and Brown GM. Hydroxymethyldihydropteridine pyrophosphokinase and dihydropteroate synthetase from Escherichia coli. Methods Enzymol 18B:765-771 (1971)
* Lopez P and Lacks SA. A bifunctional protein in the folate biosynthetic pathway of Streptococcus pneumoniae with dihydroneopterin aldolase and hydroxymethyldihydropterin pyrophosphokinase activities. J Bacteriol 175:2214-20 (1993) PMID:8385663
* Blaszczyk J et al. Catalytic center assembly of HPPK as revealed by the crystal structure of a ternary complex at 1.25 A resolution. Structure 8:1049-58 (2000) PMID:11080626
* Guldener U et al. Characterization of the Saccharomyces cerevisiae Fol1 protein: starvation for C1 carrier induces pseudohyphal growth. Mol Biol Cell 15:3811-28 (2004) PMID:15169867
* Storozhenko S et al. Cytosolic hydroxymethyldihydropterin pyrophosphokinase/dihydropteroate synthase from Arabidopsis thaliana: a specific role in early development and stress response. J Biol Chem 282:10749-61 (2007) PMID:17289662
